Benzo(a)pyrene (part 3 of 3)
Danio rerio, Comparative Toxicogenomics Database, MeSH D001564

- [Ethanol co-treated with Benzo(a)pyrene] results in decreased expression of PSMA6L mRNA (PMID 35412187)
- [Ethanol co-treated with Benzo(a)pyrene] results in decreased expression of PSME1 mRNA (PMID 35412187)
- [Ethanol co-treated with Benzo(a)pyrene] results in increased expression of PTGDSB.1 mRNA (PMID 35412187)
- [Ethanol co-treated with Benzo(a)pyrene] results in increased expression of PTGDSB.2 mRNA (PMID 35412187)
- [Ethanol co-treated with Benzo(a)pyrene] results in increased expression of PTGESL mRNA (PMID 35412187)
- alpha-naphthoflavone inhibits the reaction [Benzo(a)pyrene results in increased expression of PTGS2B mRNA] (PMID 19403181)
- alpha-naphthoflavone promotes the reaction [Benzo(a)pyrene results in decreased expression of PTGS2B mRNA] (PMID 20615557)
- [Benzo(a)pyrene co-treated with fluoranthene] results in increased expression of PVALB2 mRNA (PMID 25412620)
- [Benzo(a)pyrene co-treated with fluoranthene] results in decreased expression of PVALB4 mRNA (PMID 25412620)
- [Ethanol co-treated with Benzo(a)pyrene] results in increased expression of PVALB8 mRNA (PMID 35412187)
- [Ethanol co-treated with Benzo(a)pyrene] results in increased expression of RAD54L2 mRNA (PMID 35412187)
- [Ethanol co-treated with Benzo(a)pyrene] results in increased expression of RCAN2 mRNA (PMID 35412187)
- [Ethanol co-treated with Benzo(a)pyrene] results in decreased expression of RDH8B mRNA (PMID 35412187)
- [Ethanol co-treated with Benzo(a)pyrene] results in increased expression of RETSAT mRNA (PMID 35412187)
- [Ethanol co-treated with Benzo(a)pyrene] results in increased expression of RGRA mRNA (PMID 35412187)
- [Ethanol co-treated with Benzo(a)pyrene] results in decreased expression of RHCGA mRNA (PMID 35412187)
- [Ethanol co-treated with Benzo(a)pyrene] results in increased expression of RHCGL1 mRNA (PMID 35412187)
- [Ethanol co-treated with Benzo(a)pyrene] results in decreased expression of RIPK4 mRNA (PMID 35412187)
- [Ethanol co-treated with Benzo(a)pyrene] results in increased expression of RORAB mRNA (PMID 35412187)
- [Ethanol co-treated with Benzo(a)pyrene] results in increased expression of RORCA mRNA (PMID 35412187)
- [Ethanol co-treated with Benzo(a)pyrene] results in increased expression of RRM2B mRNA (PMID 35412187)
- [Benzo(a)pyrene co-treated with fluoranthene] affects the expression of RRP12 mRNA (PMID 25412620)
- [Ethanol co-treated with Benzo(a)pyrene] results in increased expression of RTN2B mRNA (PMID 35412187)
- [Ethanol co-treated with Benzo(a)pyrene] results in decreased expression of RUNX3 mRNA (PMID 35412187)
- [Ethanol co-treated with Benzo(a)pyrene] results in increased expression of RX1 mRNA (PMID 35412187)
- [Benzo(a)pyrene co-treated with fluoranthene] affects the expression of RXYLT1 mRNA (PMID 25412620)
- [Ethanol co-treated with Benzo(a)pyrene] results in increased expression of S100T mRNA (PMID 35412187)
- [Ethanol co-treated with Benzo(a)pyrene] results in increased expression of SAGB mRNA (PMID 35412187)
- [Ethanol co-treated with Benzo(a)pyrene] results in increased expression of SAMSN1A mRNA (PMID 35412187)
- [Benzo(a)pyrene co-treated with fluoranthene] affects the expression of SAMSN1B mRNA (PMID 25412620)
- [Ethanol co-treated with Benzo(a)pyrene] results in increased expression of SDHA mRNA (PMID 35412187)
- [Ethanol co-treated with Benzo(a)pyrene] results in increased expression of SDHAF2 mRNA (PMID 35412187)
- [Ethanol co-treated with Benzo(a)pyrene] results in increased expression of SDHAF3 mRNA (PMID 35412187)
- [Ethanol co-treated with Benzo(a)pyrene] results in increased expression of SDHB mRNA (PMID 35412187)
- [Ethanol co-treated with Benzo(a)pyrene] results in decreased expression of SDHC mRNA (PMID 35412187)
- [Ethanol co-treated with Benzo(a)pyrene] results in increased expression of SELENBP1 mRNA (PMID 35412187)
- [Ethanol co-treated with Benzo(a)pyrene] results in increased expression of SELENOJ mRNA (PMID 35412187)
- [Ethanol co-treated with Benzo(a)pyrene] results in increased expression of SELENOO1 mRNA (PMID 35412187)
- [Ethanol co-treated with Benzo(a)pyrene] results in increased expression of SELENOW1 mRNA (PMID 35412187)
- [Ethanol co-treated with Benzo(a)pyrene] results in increased expression of SELENOW2B mRNA (PMID 35412187)
- [Ethanol co-treated with Benzo(a)pyrene] results in increased expression of SFMBT2 mRNA (PMID 35412187)
- [Ethanol co-treated with Benzo(a)pyrene] results in decreased expression of SFTPBB mRNA (PMID 35412187)
- [Ethanol co-treated with Benzo(a)pyrene] results in increased expression of SGK1 mRNA (PMID 35412187)
- [Ethanol co-treated with Benzo(a)pyrene] results in decreased expression of SIRT3 mRNA (PMID 35412187)
- [Ethanol co-treated with Benzo(a)pyrene] results in increased expression of SIX7 mRNA (PMID 35412187)
- [Ethanol co-treated with Benzo(a)pyrene] results in decreased expression of SLC10A3 mRNA (PMID 35412187)
- [Ethanol co-treated with Benzo(a)pyrene] results in decreased expression of SLC12A10.2 mRNA (PMID 35412187)
- [Ethanol co-treated with Benzo(a)pyrene] results in decreased expression of SLC15A1A mRNA (PMID 35412187)
- [Ethanol co-treated with Benzo(a)pyrene] results in decreased expression of SLC16A10 mRNA (PMID 35412187)
- [Ethanol co-treated with Benzo(a)pyrene] results in increased expression of SLC1A8B mRNA (PMID 35412187)
- [Ethanol co-treated with Benzo(a)pyrene] results in increased expression of SLC23A4 mRNA (PMID 35412187)
- [Ethanol co-treated with Benzo(a)pyrene] results in increased expression of SLC25A10 mRNA (PMID 35412187)
- [Ethanol co-treated with Benzo(a)pyrene] results in increased expression of SLC25A23B mRNA (PMID 35412187)
- [Ethanol co-treated with Benzo(a)pyrene] results in increased expression of SLC25A25A mRNA (PMID 35412187)
- [2-methyl-2H-pyrazole-3-carboxylic acid (2-methyl-4-o-tolylazophenyl)amide inhibits the reaction [Ethanol co-treated with Benzo(a)pyrene]] which results in increased expression of SLC25A28 mRNA (PMID 35412187)
- [Deferoxamine inhibits the reaction [Ethanol co-treated with Benzo(a)pyrene]] which results in increased expression of SLC25A28 mRNA (PMID 35412187)
- [Ethanol co-treated with Benzo(a)pyrene] results in increased expression of SLC25A28 mRNA (PMID 35412187)
- [Benzo(a)pyrene co-treated with fluoranthene] affects the expression of SLC25A36A mRNA (PMID 25412620)
- [Deferoxamine inhibits the reaction [Ethanol co-treated with Benzo(a)pyrene]] which results in increased expression of SLC25A37 mRNA (PMID 35412187)
- [Ethanol co-treated with Benzo(a)pyrene] results in increased expression of SLC25A37 mRNA (PMID 35412187)
- [Ethanol co-treated with Benzo(a)pyrene] results in decreased expression of SLC25A4 mRNA (PMID 35412187)
- [Ethanol co-treated with Benzo(a)pyrene] results in increased expression of SLC25A47A mRNA (PMID 35412187)
- [Ethanol co-treated with Benzo(a)pyrene] results in increased expression of SLC25A48 mRNA (PMID 35412187)
- [Ethanol co-treated with Benzo(a)pyrene] results in decreased expression of SLC26A6 mRNA (PMID 35412187)
- [Ethanol co-treated with Benzo(a)pyrene] results in increased expression of SLC27A6 mRNA (PMID 35412187)
- [Ethanol co-treated with Benzo(a)pyrene] results in decreased expression of SLC30A1A mRNA (PMID 35412187)
- [Ethanol co-treated with Benzo(a)pyrene] results in decreased expression of SLC34A2A mRNA (PMID 35412187)
- [Ethanol co-treated with Benzo(a)pyrene] results in increased expression of SLC34A2B mRNA (PMID 35412187)
- [2-methyl-2H-pyrazole-3-carboxylic acid (2-methyl-4-o-tolylazophenyl)amide inhibits the reaction [Ethanol co-treated with Benzo(a)pyrene]] which results in increased expression of SLC40A1 mRNA (PMID 35412187)
- [Deferoxamine inhibits the reaction [Ethanol co-treated with Benzo(a)pyrene]] which results in increased expression of SLC40A1 mRNA (PMID 35412187)
- [Ethanol co-treated with Benzo(a)pyrene] results in increased expression of SLC40A1 mRNA (PMID 35412187)
- [Ethanol co-treated with Benzo(a)pyrene] results in decreased expression of SLC43A3B mRNA (PMID 35412187)
- [Ethanol co-treated with Benzo(a)pyrene] results in decreased expression of SLC4A1B mRNA (PMID 35412187)
- [Ethanol co-treated with Benzo(a)pyrene] results in decreased expression of SLC6A19A.1 mRNA (PMID 35412187)
- [Ethanol co-treated with Benzo(a)pyrene] results in decreased expression of SLC7A7 mRNA (PMID 35412187)
- [Ethanol co-treated with Benzo(a)pyrene] results in decreased expression of SLCO2B1 mRNA (PMID 35412187)
- [Ethanol co-treated with Benzo(a)pyrene] results in increased expression of SMTNB mRNA (PMID 35412187)
- [Ethanol co-treated with Benzo(a)pyrene] results in decreased expression of SMU1B mRNA (PMID 35412187)
- 2-methyl-2H-pyrazole-3-carboxylic acid (2-methyl-4-o-tolylazophenyl)amide inhibits the reaction [Benzo(a)pyrene results in increased expression of SOD1 mRNA] (PMID 34597721)
- Acetylcysteine inhibits the reaction [Benzo(a)pyrene results in increased expression of SOD1 mRNA] (PMID 34597721)
- Resveratrol inhibits the reaction [Benzo(a)pyrene results in increased expression of SOD1 mRNA] (PMID 34597721)
- 2-methyl-2H-pyrazole-3-carboxylic acid (2-methyl-4-o-tolylazophenyl)amide inhibits the reaction [Benzo(a)pyrene results in increased expression of SOD2 mRNA] (PMID 34597721)
- Acetylcysteine inhibits the reaction [Benzo(a)pyrene results in increased expression of SOD2 mRNA] (PMID 34597721)
- [Ethanol co-treated with Benzo(a)pyrene] results in increased expression of SOD2 mRNA (PMID 35412187)
- [Ethanol co-treated with Benzo(a)pyrene] results in increased expression of SOD3B mRNA (PMID 35412187)
- [Ethanol co-treated with Benzo(a)pyrene] results in increased expression of SOUL5 mRNA (PMID 35412187)
- 2-methyl-2H-pyrazole-3-carboxylic acid (2-methyl-4-o-tolylazophenyl)amide inhibits the reaction [Benzo(a)pyrene results in decreased expression of SOX9B mRNA] (PMID 34597721)
- Acetylcysteine inhibits the reaction [Benzo(a)pyrene results in decreased expression of SOX9B mRNA] (PMID 34597721)
- [Ethanol co-treated with Benzo(a)pyrene] results in decreased expression of SOX9B mRNA (PMID 35412187)
- Resveratrol inhibits the reaction [Benzo(a)pyrene results in decreased expression of SOX9B mRNA] (PMID 34597721)
- [Ethanol co-treated with Benzo(a)pyrene] results in increased expression of SPACA4L mRNA (PMID 35412187)
- [Ethanol co-treated with Benzo(a)pyrene] results in increased expression of SPHKAP mRNA (PMID 35412187)
- [Ethanol co-treated with Benzo(a)pyrene] results in decreased expression of SPI1A mRNA (PMID 35412187)
- [Ethanol co-treated with Benzo(a)pyrene] results in decreased expression of SPI1B mRNA (PMID 35412187)
- [Ethanol co-treated with Benzo(a)pyrene] results in increased expression of SQOR mRNA (PMID 35412187)
- [Ethanol co-treated with Benzo(a)pyrene] results in increased expression of STC2B mRNA (PMID 35412187)
- [Benzo(a)pyrene co-treated with fluoranthene] results in increased expression of STM mRNA (PMID 25412620)
- [Ethanol co-treated with Benzo(a)pyrene] results in increased expression of STOML3A mRNA (PMID 35412187)
- [Ethanol co-treated with Benzo(a)pyrene] results in increased expression of SYT13 mRNA (PMID 35412187)
- [Ethanol co-treated with Benzo(a)pyrene] results in decreased expression of TAPBP.2 mRNA (PMID 35412187)
- [Ethanol co-treated with Benzo(a)pyrene] results in increased expression of TAX1BP3 mRNA (PMID 35412187)
- [Ethanol co-treated with Benzo(a)pyrene] results in decreased expression of TCIRG1B mRNA (PMID 35412187)
- [Ethanol co-treated with Benzo(a)pyrene] results in decreased expression of TCP11L2 mRNA (PMID 35412187)
- [Ethanol co-treated with Benzo(a)pyrene] results in decreased expression of TEC mRNA (PMID 35412187)
- [Ethanol co-treated with Benzo(a)pyrene] results in increased expression of TEFA mRNA (PMID 35412187)
- [2-methyl-2H-pyrazole-3-carboxylic acid (2-methyl-4-o-tolylazophenyl)amide inhibits the reaction [Ethanol co-treated with Benzo(a)pyrene]] which results in decreased expression of TFA mRNA (PMID 35412187)
- [Deferoxamine inhibits the reaction [Ethanol co-treated with Benzo(a)pyrene]] which results in decreased expression of TFA mRNA (PMID 35412187)
- [Ethanol co-treated with Benzo(a)pyrene] results in decreased expression of TFA mRNA (PMID 35412187)
- [Ethanol co-treated with Benzo(a)pyrene] results in increased expression of TLCD2 mRNA (PMID 35412187)
- [Ethanol co-treated with Benzo(a)pyrene] results in increased expression of TMEM106BA mRNA (PMID 35412187)
- [Benzo(a)pyrene co-treated with fluoranthene] results in decreased expression of TNNT2 mRNA (PMID 25412620)
- 2-methyl-2H-pyrazole-3-carboxylic acid (2-methyl-4-o-tolylazophenyl)amide inhibits the reaction [Benzo(a)pyrene results in increased expression of TP53 mRNA] (PMID 34597721)
- Acetylcysteine inhibits the reaction [Benzo(a)pyrene results in increased expression of TP53 mRNA] (PMID 34597721)
- Resveratrol inhibits the reaction [Benzo(a)pyrene results in increased expression of TP53 mRNA] (PMID 34597721)
- [Benzo(a)pyrene co-treated with fluoranthene] results in increased expression of TPM4A mRNA (PMID 25412620)
- [Ethanol co-treated with Benzo(a)pyrene] results in increased expression of TRIM108 mRNA (PMID 35412187)
- [Ethanol co-treated with Benzo(a)pyrene] results in decreased expression of TRPV1 mRNA (PMID 35412187)
- [Ethanol co-treated with Benzo(a)pyrene] results in increased expression of TSPAN34A mRNA (PMID 35412187)
- [Ethanol co-treated with Benzo(a)pyrene] results in increased expression of TSPAN3B mRNA (PMID 35412187)
- [Deferoxamine inhibits the reaction [Ethanol co-treated with Benzo(a)pyrene]] which results in increased expression of TSPO mRNA (PMID 35412187)
- [Ethanol co-treated with Benzo(a)pyrene] results in increased expression of TSPO mRNA (PMID 35412187)
- [Ethanol co-treated with Benzo(a)pyrene] results in increased expression of TTPA mRNA (PMID 35412187)
- [Ethanol co-treated with Benzo(a)pyrene] results in increased expression of TXN mRNA (PMID 35412187)
- [Ethanol co-treated with Benzo(a)pyrene] results in decreased expression of UBA7 mRNA (PMID 35412187)
- [Ethanol co-treated with Benzo(a)pyrene] results in decreased expression of UBTD1A mRNA (PMID 35412187)
- [Ethanol co-treated with Benzo(a)pyrene] results in increased expression of UCP3 mRNA (PMID 35412187)
- [Ethanol co-treated with Benzo(a)pyrene] results in increased expression of UGT1A1 mRNA (PMID 35412187)
- [Ethanol co-treated with Benzo(a)pyrene] results in increased expression of UGT1B1 mRNA (PMID 35412187)
- [Ethanol co-treated with Benzo(a)pyrene] results in increased expression of UGT5A1 mRNA (PMID 35412187)
- [Ethanol co-treated with Benzo(a)pyrene] results in increased expression of UQCC1 mRNA (PMID 35412187)
- [Deferoxamine inhibits the reaction [Ethanol co-treated with Benzo(a)pyrene]] which results in increased expression of UQCC3 mRNA (PMID 35412187)
- [Ethanol co-treated with Benzo(a)pyrene] results in increased expression of UQCC3 mRNA (PMID 35412187)
- [Ethanol co-treated with Benzo(a)pyrene] results in decreased expression of VSIR mRNA (PMID 35412187)
- [Ethanol co-treated with Benzo(a)pyrene] results in decreased expression of WASB mRNA (PMID 35412187)
- [Ethanol co-treated with Benzo(a)pyrene] results in decreased expression of WDR55 mRNA (PMID 35412187)
- [Ethanol co-treated with Benzo(a)pyrene] results in increased expression of WDR76 mRNA (PMID 35412187)
- [Ethanol co-treated with Benzo(a)pyrene] results in increased expression of XPC mRNA (PMID 35412187)
- [Ethanol co-treated with Benzo(a)pyrene] results in increased expression of YPEL3 mRNA (PMID 35412187)
- [Benzo(a)pyrene co-treated with fluoranthene] affects the expression of ZFAND2A mRNA (PMID 25412620)
- [Ethanol co-treated with Benzo(a)pyrene] results in decreased expression of ZNF106B mRNA (PMID 35412187)
- [Ethanol co-treated with Benzo(a)pyrene] results in decreased expression of ZNF185 mRNA (PMID 35412187)

Effects on cell and tissue processes:
- Benzo(a)pyrene results in decreased aerobic respiration, in Tissues (PMID 28583304)
- 2-methyl-2H-pyrazole-3-carboxylic acid (2-methyl-4-o-tolylazophenyl)amide inhibits the reaction [Benzo(a)pyrene results in increased apoptotic process], in Embryo, Nonmammalian, Heart (PMID 34597721)
- Acetylcysteine inhibits the reaction [Benzo(a)pyrene results in increased apoptotic process], in Embryo, Nonmammalian, Heart (PMID 34597721)
- Benzo(a)pyrene results in increased apoptotic process, in Embryo, Nonmammalian, Heart (PMID 34597721)
- CYP1A protein inhibits the reaction [[Benzo(a)pyrene affects ATP biosynthetic process] which results in decreased abundance of Adenosine Triphosphate], in Body Regions (PMID 32360973)
- Benzo(a)pyrene affects body morphogenesis, in Embryo, Nonmammalian (PMID 35033653)
- AHR2 gene mutant form inhibits the reaction [Benzo(a)pyrene results in decreased C-5 methylation of cytosine], in Tissues (PMID 28583304)
- Benzo(a)pyrene results in decreased C-5 methylation of cytosine, in Tissues (PMID 28583304)
- Benzo(a)pyrene results in increased cell aggregation, in Embryo, Nonmammalian, Erythrocytes (PMID 26943738)
- [Benzo(a)pyrene co-treated with fluoranthene] affects cellular calcium ion homeostasis, in Embryo, Nonmammalian, Heart (PMID 25412620)
- Benzo(a)pyrene results in increased cellular response to DNA damage stimulus, in Embryo, Nonmammalian, Cell Line (PMID 25612249)
- [Benzo(a)pyrene affects larval behavior] which affects chemosensory behavior (PMID 29094189)
- Benzo(a)pyrene results in decreased cognition, in Brain (PMID 28329817)
- [Benzo(a)pyrene affects embryo development] which affects developmental growth, in Embryo, Nonmammalian (PMID 35033653)
- Benzo(a)pyrene affects DNA methylation, in Brain (PMID 28329817)
- Benzo(a)pyrene affects DNA methylation, in Embryo, Nonmammalian (PMID 28329817)
- Benzo(a)pyrene results in decreased DNA methylation on cytosine, in Embryonic Structures (PMID 23542452)
- Benzo(a)pyrene results in decreased dopaminergic neuron differentiation, in Brain (PMID 28329817)
- Benzo(a)pyrene results in decreased dopamine secretion, neurotransmission, in Brain (PMID 28329817)
- 2-methyl-2H-pyrazole-3-carboxylic acid (2-methyl-4-o-tolylazophenyl)amide inhibits the reaction [[Benzo(a)pyrene affects embryo development] which affects heart development], in Heart (PMID 34597721)
- 2-methyl-2H-pyrazole-3-carboxylic acid (2-methyl-4-o-tolylazophenyl)amide inhibits the reaction [Benzo(a)pyrene results in decreased embryo development], in Embryo, Nonmammalian (PMID 36585251)
- Acetylcysteine inhibits the reaction [[Benzo(a)pyrene affects embryo development] which affects heart development], in Heart (PMID 34597721)
- Benzo(a)pyrene affects embryo development, in Heart (PMID 34597721)
- Benzo(a)pyrene affects embryo development, in Embryo, Nonmammalian (PMID 35033653)
- Benzo(a)pyrene affects embryo development, in Embryo, Nonmammalian, Mouth (PMID 35033653)
- Benzo(a)pyrene affects embryo development, in Embryo, Nonmammalian, Yolk Sac (PMID 35033653)
- Benzo(a)pyrene affects embryo development, in Embryo, Nonmammalian, Tail (PMID 35033653)
- [Benzo(a)pyrene affects embryo development] which affects head development, in Embryo, Nonmammalian, Head (PMID 35033653)
- [Benzo(a)pyrene affects embryo development] which affects heart development, in Heart (PMID 34597721)
- [Benzo(a)pyrene affects embryo development] which affects locomotion, in Embryo, Nonmammalian (PMID 35033653)
- [Benzo(a)pyrene affects embryo development] which affects pericardium development, in Embryo, Nonmammalian, Pericardium (PMID 35033653)
- Benzo(a)pyrene results in decreased embryo development, in Embryo, Nonmammalian (PMID 36585251)
- Resveratrol inhibits the reaction [[Benzo(a)pyrene affects embryo development] which affects heart development], in Heart (PMID 34597721)
- Benzo(a)pyrene results in decreased embryonic morphogenesis, in Embryo, Nonmammalian (PMID 27633980)
- Benzo(a)pyrene results in decreased glutathione transferase activity, in Embryo, Nonmammalian (PMID 32054343)
- CYP1A protein inhibits the reaction [Benzo(a)pyrene results in decreased growth], in Body Regions (PMID 32360973)
- 2-methyl-2H-pyrazole-3-carboxylic acid (2-methyl-4-o-tolylazophenyl)amide inhibits the reaction [Benzo(a)pyrene affects heart development], in Heart (PMID 34597721)
- Acetylcysteine inhibits the reaction [Benzo(a)pyrene affects heart development], in Heart (PMID 34597721)
- Benzo(a)pyrene affects heart development, in Heart (PMID 34597721)
- Benzo(a)pyrene affects heart development, in Embryo, Nonmammalian, Pericardium (PMID 32054343)
- Resveratrol inhibits the reaction [Benzo(a)pyrene affects heart development], in Heart (PMID 34597721)
- AHR2 affects the reaction [[Benzo(a)pyrene co-treated with fluoranthene] affects heart morphogenesis], in Embryo, Nonmammalian, Heart (PMID 25412620)
- [Benzo(a)pyrene co-treated with fluoranthene] affects heart morphogenesis, in Embryo, Nonmammalian, Heart (PMID 25412620)
- Benzo(a)pyrene affects larval behavior (PMID 29094189)
- [Benzo(a)pyrene affects larval behavior] which affects optomotor response (PMID 29094189)
- Benzo(a)pyrene analog results in decreased leukocyte migration, in Embryo, Nonmammalian (PMID 23539630)
- Benzo(a)pyrene results in increased lipid oxidation, in Embryo, Nonmammalian (PMID 32054343)
- [AHR2 protein promotes the reaction [Ethanol co-treated with Benzo(a)pyrene]] which results in increased membrane lipid catabolic process, in Embryo, Nonmammalian (PMID 35412187)
- [Ethanol co-treated with Benzo(a)pyrene] results in increased membrane lipid catabolic process, in Embryo, Nonmammalian (PMID 35412187)
- [Quercetin inhibits the reaction [Ethanol co-treated with Benzo(a)pyrene]] which results in increased membrane lipid catabolic process, in Embryo, Nonmammalian (PMID 35412187)
- [Vitamin E inhibits the reaction [Ethanol co-treated with Benzo(a)pyrene]] which results in increased membrane lipid catabolic process, in Embryo, Nonmammalian (PMID 35412187)
- Benzo(a)pyrene affects multicellular organism growth (PMID 28583304)
- CYP1A protein inhibits the reaction [Benzo(a)pyrene results in decreased multicellular organism reproduction], in Body Regions (PMID 32360973)
- Benzo(a)pyrene results in decreased norepinephrine secretion, neurotransmission, in Brain (PMID 28329817)
- Benzo(a)pyrene results in decreased optic vesicle morphogenesis, in Embryo, Nonmammalian (PMID 27633980)
- Estradiol inhibits the reaction [Benzo(a)pyrene results in decreased optic vesicle morphogenesis], in Embryo, Nonmammalian (PMID 27633980)
- Benzo(a)pyrene results in decreased pectoral fin morphogenesis, in Embryo, Nonmammalian (PMID 27633980)
- Benzo(a)pyrene results in decreased positive regulation of heart rate, in Heart (PMID 28583304)
- Benzo(a)pyrene results in increased positive regulation of locomotion involved in locomotory behavior (PMID 28583304)
- Benzo(a)pyrene results in increased positive regulation of neuron apoptotic process, in Telencephalon (PMID 28329817)
- Benzo(a)pyrene results in increased positive regulation of neuron apoptotic process, in Diencephalon (PMID 28329817)
- [Silicon Dioxide co-treated with Benzo(a)pyrene] results in increased positive regulation of neutrophil activation, in Embryo, Nonmammalian (PMID 26943738)
- 2-methyl-2H-pyrazole-3-carboxylic acid (2-methyl-4-o-tolylazophenyl)amide inhibits the reaction [[Benzo(a)pyrene affects reactive oxygen species metabolic process] which results in increased abundance of Reactive Oxygen Species], in Embryo, Nonmammalian, Heart (PMID 34597721)
- 2-methyl-2H-pyrazole-3-carboxylic acid (2-methyl-4-o-tolylazophenyl)amide inhibits the reaction [[Benzo(a)pyrene affects reactive oxygen species metabolic process] which results in increased abundance of Reactive Oxygen Species], in Embryo, Nonmammalian, Heart, Mitochondria (PMID 34597721)
- Acetylcysteine inhibits the reaction [[Benzo(a)pyrene affects reactive oxygen species metabolic process] which results in increased abundance of Reactive Oxygen Species], in Embryo, Nonmammalian, Heart (PMID 34597721)
- Acetylcysteine inhibits the reaction [[Benzo(a)pyrene affects reactive oxygen species metabolic process] which results in increased abundance of Reactive Oxygen Species], in Embryo, Nonmammalian, Heart, Mitochondria (PMID 34597721)
- Benzo(a)pyrene affects reactive oxygen species metabolic process, in Embryo, Nonmammalian, Heart (PMID 34597721)
- Benzo(a)pyrene affects reactive oxygen species metabolic process, in Embryo, Nonmammalian, Heart, Mitochondria (PMID 34597721)
- [Benzo(a)pyrene affects reactive oxygen species metabolic process] which results in increased abundance of Reactive Oxygen Species, in Embryo, Nonmammalian, Heart (PMID 34597721)
- [Benzo(a)pyrene affects reactive oxygen species metabolic process] which results in increased abundance of Reactive Oxygen Species, in Embryo, Nonmammalian, Heart, Mitochondria (PMID 34597721)
- Resveratrol inhibits the reaction [[Benzo(a)pyrene affects reactive oxygen species metabolic process] which results in increased abundance of Reactive Oxygen Species], in Embryo, Nonmammalian, Heart (PMID 34597721)
- Resveratrol inhibits the reaction [[Benzo(a)pyrene affects reactive oxygen species metabolic process] which results in increased abundance of Reactive Oxygen Species], in Embryo, Nonmammalian, Heart, Mitochondria (PMID 34597721)
- rhapontigenin inhibits the reaction [[Benzo(a)pyrene affects reactive oxygen species metabolic process] which results in increased abundance of Reactive Oxygen Species], in Embryo, Nonmammalian, Heart (PMID 34597721)
- Benzo(a)pyrene affects regulation of heart rate, in Embryo, Nonmammalian, Heart (PMID 25412620)
- 2-methyl-2H-pyrazole-3-carboxylic acid (2-methyl-4-o-tolylazophenyl)amide inhibits the reaction [Benzo(a)pyrene affects regulation of mitochondrial membrane potential], in Embryo, Nonmammalian, Heart, Mitochondria (PMID 34597721)
- Acetylcysteine inhibits the reaction [Benzo(a)pyrene affects regulation of mitochondrial membrane potential], in Embryo, Nonmammalian, Heart, Mitochondria (PMID 34597721)
- Benzo(a)pyrene affects regulation of mitochondrial membrane potential, in Embryo, Nonmammalian, Heart, Mitochondria (PMID 34597721)
- Resveratrol inhibits the reaction [Benzo(a)pyrene affects regulation of mitochondrial membrane potential], in Embryo, Nonmammalian, Heart, Mitochondria (PMID 34597721)
- Benzo(a)pyrene results in decreased swim bladder inflation, in Embryo, Nonmammalian (PMID 27633980)
- Benzo(a)pyrene affects swimming behavior (PMID 28329817)
